Pathway figure: Fatty acid synthesis pathway: Excess glucose in the cell is first converted to pyruvate via glycolysis in the cytoplasm
Paper: Hypothalamic Lipids and the Regulation of Energy Homeostasis. Carlos Diéguez, et al. Obes Facts. 2009 Apr;2(2):126-135. PMC6444804, F1

Caption: Fatty acid synthesis pathway: Excess glucose in the cell is first converted to pyruvate via glycolysis in the cytoplasm. Pyruvate enters the mitochondria and is converted to acetyl-CoA and transported as citrate from mitochondria to the cytoplasm. ATP citrate lyase (ACL) then reconverts citrate to acetyl-CoA. Acetyl-CoA carboxylase (ACC) catalyses the carboxylation of acetyl-CoA to malonyl-CoA. Both acetyl-CoA and malonyl-CoA are then used as the substrates for the production of palmitate catalysed by fatty acid synthase (FAS). Malonyl-CoA decarboxylase (MCD) converts malonyl-CoA back to acetyl-CoA. Carnitine palmitoyltransferase 1 (CPT1) is the enzyme importing long-chain fatty acyl-CoA into mitochondria for β-oxidation; CPT1 activity is allosterically inhibited by malonyl-CoA. The resulting saturated fatty acid molecule produced by FAS can be further metabolised depending on requirements, desaturated to form unsaturated fatty acids, derived to triglyceride molecules, or channelled to a range of phospholipids and derivatives for membrane and signalling functions.
